CSHMM predicts the precise timing of Wnt modulation as a determinant of cell fate
Reconstructed Single-Cell Fate Trajectories Define Lineage Plasticity Windows during Differentiation of Human PSC-Derived Distal Lung Progenitors. Killian Hurley, et al. Cell Stem Cell. ;26(4):593-608.e8. PMC7469703, F5

(A) Expression of key Wnt target genes overlayed on CSHMM showing enrichment in upper vs. lower paths.(B) Schematic of method used to determine the exact time of Wnt pathway activation. The top 3 panels show the continuous expression of Wnt markers reconstructed using splines for the top paths (blue curve) vs. bottom paths (orange curve). For all three markers there is a split in expression values at the halfway point between nodes N1 and N2 (middle of P1). To determine the real time denoted by this point a time is assigned for each node in the CSHMM tree revealing that the middle point is day 17.5.(C) Schematic summarizing experimental plan for testing effect of time-dependent downregulation of canonical Wnt signalling by CHIR withdrawal.(D) Retention of distal lung epithelial fate on day 29 of the experiment described in C, measured by the frequency of cells expressing the NKX2-1GFP and (E) SFTPCtdTomato reporters quantified by FACS. *=ANOVA p<0.05.

Possible Homo sapiens genes, matched automatically to the figure's text: WIF1, NKD1, AXIN2
